tetramethylenedisulfotetramine
Danio rerio, Comparative Toxicogenomics Database, MeSH C010349

Effects on cell and tissue processes:
- tetramethylenedisulfotetramine affects larval development, in Body Regions (PMID 31811871)
- tetramethylenedisulfotetramine results in increased larval locomotory behavior, in Embryo, Nonmammalian (PMID 36912926)
- Diazepam inhibits the reaction [tetramethylenedisulfotetramine affects locomotory behavior] (PMID 31811871)
- Midazolam inhibits the reaction [tetramethylenedisulfotetramine affects locomotory behavior] (PMID 31811871)
- Pregnanolone inhibits the reaction [tetramethylenedisulfotetramine affects locomotory behavior] (PMID 31811871)
- tetramethylenedisulfotetramine affects locomotory behavior (PMID 31811871)
